A human signalling or metabolic network element (an asterisk marks a variant)

[Definition]
CrmB -| CCL28

[Steps]
(1) CrmB (vTNFR2) inhibits CCL28.

[Perturbants]
* K21538 (CrmB)  vTNFR2; Poxvirus tumor necrosis factor receptor II

[Genes]
* CCL28; C-C motif chemokine ligand 28 (GeneID 56477)

Name of this network: VAV CrmB to CCR signaling
KEGG network element N01188, Homo sapiens
Type: Pathogen

[Network maps]
* Cytokine-cytokine receptor interaction (viruses) (nt06150)

[Pathways]
* Viral protein interaction with cytokine and cytokine receptor (hsa04061)

[Diseases]
* Smallpox (H00372)

[References]
* Alejo A et al. A chemokine-binding domain in the tumor necrosis factor receptor from variola (smallpox) virus. Proc Natl Acad Sci U S A 103:5995-6000 (2006) doi:10.1073/pnas.0510462103
